A drug

[Properties]
- Formula: (C42H70O35)x. C20H32O5

[Efficacy]
- Oxytocic, Prostaglandin E2 receptor agonist

[Targets]
- PTGER2

[Pathways of the targets]
- Neuroactive ligand-receptor interaction (hsa04080)

[Class]
- Hormonal agent
- DG01961  Prostaglandin derivative
- DG01959  Prostaglandin E2 derivative

The drug described above: Dinoprostone betadex (JAN)
KEGG drug D03269
Also called: Prostarmon E (TN)

[Classification]
- Anatomical Therapeutic Chemical (ATC) classification > G GENITO URINARY SYSTEM AND SEX HORMONES > G02 OTHER GYNECOLOGICALS > G02A UTEROTONICS > G02AD Prostaglandins > G02AD02 Dinoprostone
- Drug groups > Hormonal agent > DG01961  Prostaglandin derivative > DG01959  Prostaglandin E2 derivative > DG00448  Dinoprostone
- Target-based classification of drugs > G Protein-coupled receptors > Rhodopsin family > Prostaglandin > PTGER2

[Comment]
- ATC code: G02AD02
- Chemical structure group: DG00448
- Product (DG00448): D00079<JP/US>

[Cross-references]
- PubChem: 17397421
- LigandBox: D03269
